Pathway figure: Simplified NFKB pathways
Paper: Genetic Alterations of NF-κB and Its Regulators: A Rich Platform to Advance Colorectal Cancer Diagnosis and Treatment. Faranak Alipourgivi, et al. Int J Mol Sci. 2024 Jan;25(1). PMC10779007, F2
Possible Homo sapiens genes, matched automatically to the figure's text: TNFSF13B, IL1R1, TRBV20OR9-2, TRA, TRB, TRD, TRG, TNFRSF13C, IKBKG, IKBKB, RELA, SYT1, GORASP1, WNK1, CD40, ARHGEF7, ASCC1, H3P40, MAP3K14, MAP4K4, CUX1, NFKB2, OAS3, PMEL, SART3, TPX2, SND1, ASCC2, RELB, FKBP4, GTF2H4, PMPCB, PSIP1, H3P42

Caption: Schematic illustration of simplified NF-κB pathways. (Left): Canonical pathway: Upon stimulation by various factors, like cytokines or pathogen-associated molecular pattern molecules (PAMPs), IKK complex will be activated, leading to the phosphorylation of IκBα and its subsequent degradation. This will free up the p65/p50 heterodimer, which will then translocate into the nucleus, bind to κB-binding site, and trigger the transcription of NF-κB dependent genes. (Right): Non-canonical pathway. Upon stimulation by various factors, like lymphotoxin (LT) β or B lymphocyte activating factor of the tumor necrosis factor family (BAFF), NF-κB-inducing kinase (NIK) will be activated, leading to the phosphorylation and activation of IKKα, and the subsequent processing of p100 (p52 precursor)/RelB into mature p52/RelB heterodimer. This p52/RelB heterodimer will then translocate into the nucleus, bind to the κB-binding site, and trigger the transcription of NF-κB dependent genes. Symbol P: phosphorylation
